zinc chloride
Eisenia fetida, Comparative Toxicogenomics Database, MeSH C016837

Zinc chloride results in increased expression of protein:
- HSP70, HSPA1A, MT2 (PMID 15734587)

Interactions in context:
- [Cadmium Chloride co-treated with lead chloride co-treated with zinc chloride] results in decreased expression of COX1 mRNA (PMID 18634820)
- [Cadmium Chloride co-treated with lead chloride co-treated with zinc chloride] results in increased expression of CYTB mRNA (PMID 18634820)
- [Cadmium Chloride co-treated with lead chloride co-treated with zinc chloride] results in increased expression of MRPS16 mRNA (PMID 18634820)
- [Cadmium Chloride co-treated with lead chloride co-treated with zinc chloride] results in decreased expression of PVALB mRNA (PMID 18634820)
- [Cadmium Chloride co-treated with lead chloride co-treated with zinc chloride] results in increased expression of TPT1 mRNA (PMID 18634820)
